Organism: Saccharomyces cerevisiae (strain ATCC 204508 / S288c) (Baker's yeast)

Sub-pathway: L-histidine from 5-phospho-alpha-D-ribose 1-diphosphate
Step 1 of 9: ATP phosphoribosyltransferase, gene HIS1 (YER055C), UniProt P00498, EC 2.4.2.17
  1-(5-phospho-beta-D-ribosyl)-ATP + diphosphate = 5-phospho-alpha-D-ribose 1-diphosphate + ATP [RHEA:18473]
  Location: Cytoplasm
Step 2 of 9: Histidine biosynthesis trifunctional protein, gene HIS4 (YCL030C), UniProt P00815, EC 3.5.4.19, 3.6.1.31, 1.1.1.23
  1-(5-phospho-beta-D-ribosyl)-5'-AMP + H2O = 1-(5-phospho-beta-D-ribosyl)-5-[(5-phospho-beta-D-ribosylamino)methylideneamino]imidazole-4-carboxamide [RHEA:20049]
  1-(5-phospho-beta-D-ribosyl)-ATP + H2O = 1-(5-phospho-beta-D-ribosyl)-5'-AMP + diphosphate + H(+) [RHEA:22828]
  L-histidinol + 2 NAD(+) + H2O = L-histidine + 2 NADH + 3 H(+) [RHEA:20641]
  Cofactors: Zn(2+)
Step 3 of 9: Histidine biosynthesis trifunctional protein, gene HIS4 (YCL030C), UniProt P00815, EC 3.5.4.19, 3.6.1.31, 1.1.1.23
  1-(5-phospho-beta-D-ribosyl)-5'-AMP + H2O = 1-(5-phospho-beta-D-ribosyl)-5-[(5-phospho-beta-D-ribosylamino)methylideneamino]imidazole-4-carboxamide [RHEA:20049]
  1-(5-phospho-beta-D-ribosyl)-ATP + H2O = 1-(5-phospho-beta-D-ribosyl)-5'-AMP + diphosphate + H(+) [RHEA:22828]
  L-histidinol + 2 NAD(+) + H2O = L-histidine + 2 NADH + 3 H(+) [RHEA:20641]
  Cofactors: Zn(2+)
Step 4 of 9: 1-(5-phosphoribosyl)-5-[(5-phosphoribosylamino)methylideneamino] imidazole-4-carboxamide isomerase, gene HIS6 (YIL020C), UniProt P40545, EC 5.3.1.16
  1-(5-phospho-beta-D-ribosyl)-5-[(5-phospho-beta-D-ribosylamino)methylideneamino]imidazole-4-carboxamide = 5-[(5-phospho-1-deoxy-D-ribulos-1-ylimino)methylamino]-1-(5-phospho-beta-D-ribosyl)imidazole-4-carboxamide [RHEA:15469] PMID:9332345
  Location: Cytoplasm
  Function: Catalyzes the isomerization of the aminoaldose moiety of ProFAR to the aminoketose of PRFAR.
Step 5 of 9: Imidazole glycerol phosphate synthase hisHF, gene HIS7 (YBR248C), UniProt P33734, EC 4.3.2.10, 3.5.1.2
  5-[(5-phospho-1-deoxy-D-ribulos-1-ylimino)methylamino]-1-(5-phospho-beta-D-ribosyl)imidazole-4-carboxamide + L-glutamine = D-erythro-1-(imidazol-4-yl)glycerol 3-phosphate + 5-amino-1-(5-phospho-beta-D-ribosyl)imidazole-4-carboxamide + L-glutamate + H(+) [RHEA:24793]
  L-glutamine + H2O = L-glutamate + NH4(+) [RHEA:15889]
  Function: IGPS catalyzes the conversion of PRFAR and glutamine to IGP, AICAR and glutamate. The glutaminase domain produces the ammonia necessary for the cyclase domain to produce IGP and AICAR from PRFAR. The ammonia is channeled to the active site of the cyclase domain.
Step 6 of 9: Imidazoleglycerol-phosphate dehydratase, gene HIS3 (YOR202W), UniProt P06633, EC 4.2.1.19
  D-erythro-1-(imidazol-4-yl)glycerol 3-phosphate = 3-(imidazol-4-yl)-2-oxopropyl phosphate + H2O [RHEA:11040]
  Cofactors: Mn(2+)
  Evidence for the pathway: by similarity
Step 7 of 9: Histidinol-phosphate aminotransferase, gene HIS5 (YIL116W), UniProt P07172, EC 2.6.1.9
  L-histidinol phosphate + 2-oxoglutarate = 3-(imidazol-4-yl)-2-oxopropyl phosphate + L-glutamate [RHEA:23744] PMID:14190241
  Cofactors: pyridoxal 5'-phosphate
  Evidence for the pathway: curator inference (PMID:14190241)
Step 8 of 9: Histidinol-phosphatase, gene HIS2 (YFR025C), UniProt P38635, EC 3.1.3.15
  L-histidinol phosphate + H2O = L-histidinol + phosphate [RHEA:14465]
Step 9 of 9: Histidine biosynthesis trifunctional protein, gene HIS4 (YCL030C), UniProt P00815, EC 3.5.4.19, 3.6.1.31, 1.1.1.23
  1-(5-phospho-beta-D-ribosyl)-5'-AMP + H2O = 1-(5-phospho-beta-D-ribosyl)-5-[(5-phospho-beta-D-ribosylamino)methylideneamino]imidazole-4-carboxamide [RHEA:20049]
  1-(5-phospho-beta-D-ribosyl)-ATP + H2O = 1-(5-phospho-beta-D-ribosyl)-5'-AMP + diphosphate + H(+) [RHEA:22828]
  L-histidinol + 2 NAD(+) + H2O = L-histidine + 2 NADH + 3 H(+) [RHEA:20641]
  Cofactors: Zn(2+)

Pathway: L-histidine biosynthesis (amino-acid biosynthesis) in Saccharomyces cerevisiae (strain ATCC 204508 / S288c) (Baker's yeast).
